Shiga Toxin 2
Chlorocebus aethiops, Comparative Toxicogenomics Database, MeSH D022641

Effects on cell and tissue processes:
- butein inhibits the reaction [Shiga Toxin 2 results in decreased cellular metabolic process], in Vero Cells (PMID 36535555)
- hesperetin inhibits the reaction [Shiga Toxin 2 results in decreased cellular metabolic process], in Vero Cells (PMID 36535555)
- isorhapontigenin inhibits the reaction [Shiga Toxin 2 results in decreased cellular metabolic process], in Vero Cells (PMID 36535555)
- Luteolin inhibits the reaction [Shiga Toxin 2 results in decreased cellular metabolic process], in Vero Cells (PMID 36535555)
- morin inhibits the reaction [Shiga Toxin 2 results in decreased cellular metabolic process], in Vero Cells (PMID 36535555)
- Resveratrol inhibits the reaction [Shiga Toxin 2 results in decreased cellular metabolic process], in Vero Cells (PMID 36535555)
- rhapontigenin inhibits the reaction [Shiga Toxin 2 results in decreased cellular metabolic process], in Vero Cells (PMID 36535555)
- Shiga Toxin 2 results in decreased cellular metabolic process, in Vero Cells (PMID 36535555)
